Dietary Sucrose (part 4 of 10)
Mus musculus, Comparative Toxicogenomics Database, MeSH D019422

- [Dietary Fats co-treated with Dietary Sucrose] results in decreased expression of FHL3 protein (PMID 39910959)
- [lard co-treated with Cholesterol, Dietary co-treated with Dietary Sucrose co-treated with Fructose co-treated with Glucose co-treated with 2,4-Dichlorophenoxyacetic Acid] results in decreased expression of FLG mRNA (PMID 37567420)
- [Dietary Fats co-treated with Dietary Sucrose] results in increased expression of FMO2 mRNA (PMID 28433925)
- [lard co-treated with Cholesterol, Dietary co-treated with Dietary Sucrose co-treated with Fructose co-treated with Glucose] results in decreased expression of FMO3 mRNA (PMID 37567420)
- [Dietary Fats co-treated with Dietary Sucrose] results in increased expression of FMO5 mRNA (PMID 28433925)
- [Dietary Fats co-treated with Dietary Sucrose] results in decreased expression of FNBP1 protein (PMID 39910959)
- [lard co-treated with Cholesterol, Dietary co-treated with Dietary Sucrose co-treated with Fructose co-treated with Glucose co-treated with Herbicides] results in increased expression of FOXA3 mRNA (PMID 37567420)
- [lard co-treated with Cholesterol, Dietary co-treated with Dietary Sucrose co-treated with Fructose co-treated with Glucose] results in increased expression of FOXF2 mRNA (PMID 37567420)
- [lard co-treated with Cholesterol, Dietary co-treated with Dietary Sucrose co-treated with Fructose co-treated with Glucose] results in increased expression of FRMD3 mRNA (PMID 37567420)
- [lard co-treated with Cholesterol, Dietary co-treated with Dietary Sucrose co-treated with Fructose co-treated with Glucose] results in decreased expression of FRMPD3 mRNA (PMID 37567420)
- [lard co-treated with Cholesterol, Dietary co-treated with Dietary Sucrose co-treated with Fructose co-treated with Glucose co-treated with Glyphosate] results in decreased expression of FSBP mRNA (PMID 37567420)
- [lard co-treated with Cholesterol, Dietary co-treated with Dietary Sucrose co-treated with Fructose co-treated with Glucose co-treated with Herbicides] results in increased expression of FSIP1 mRNA (PMID 37567420)
- [Dietary Fats co-treated with Dietary Sucrose] results in decreased expression of FUBP1 protein (PMID 39910959)
- [lard co-treated with Cholesterol, Dietary co-treated with Dietary Sucrose co-treated with Fructose co-treated with Glucose] results in decreased expression of FUT1 mRNA (PMID 37567420)
- [lard co-treated with Cholesterol, Dietary co-treated with Dietary Sucrose co-treated with Fructose co-treated with Glucose co-treated with Glyphosate] results in decreased expression of FUT2 mRNA (PMID 37567420)
- [lard co-treated with Cholesterol, Dietary co-treated with Dietary Sucrose co-treated with Fructose co-treated with Glucose] results in increased expression of FUT2 mRNA (PMID 37567420)
- [lard co-treated with Cholesterol, Dietary co-treated with Dietary Sucrose co-treated with Fructose co-treated with Glucose] results in decreased expression of GABBR2 mRNA (PMID 37567420)
- [lard co-treated with Cholesterol, Dietary co-treated with Dietary Sucrose co-treated with Fructose co-treated with Glucose] results in increased expression of GABRP mRNA (PMID 37567420)
- [lard co-treated with Cholesterol, Dietary co-treated with Dietary Sucrose co-treated with Fructose co-treated with Glucose] results in decreased expression of GABRQ mRNA (PMID 37567420)
- [lard co-treated with Cholesterol, Dietary co-treated with Dietary Sucrose co-treated with Fructose co-treated with Glucose co-treated with 2,4-Dichlorophenoxyacetic Acid] results in decreased expression of GALNT16 mRNA (PMID 37567420)
- [lard co-treated with Cholesterol, Dietary co-treated with Dietary Sucrose co-treated with Fructose co-treated with Glucose co-treated with 2,4-Dichlorophenoxyacetic Acid] results in increased expression of GALNT2 mRNA (PMID 37567420)
- [lard co-treated with Cholesterol, Dietary co-treated with Dietary Sucrose co-treated with Fructose co-treated with Glucose co-treated with Glyphosate] results in increased expression of GALNT6 mRNA (PMID 37567420)
- [lard co-treated with Cholesterol, Dietary co-treated with Dietary Sucrose co-treated with Fructose co-treated with Glucose] results in increased expression of GAPDH mRNA (PMID 37567420)
- [lard co-treated with Cholesterol, Dietary co-treated with Dietary Sucrose co-treated with Fructose co-treated with Glucose co-treated with Glyphosate] results in increased expression of GBP2 mRNA (PMID 37567420)
- [lard co-treated with Cholesterol, Dietary co-treated with Dietary Sucrose co-treated with Fructose co-treated with Glucose co-treated with Glyphosate] results in increased expression of GBP3 mRNA (PMID 37567420)
- [lard co-treated with Cholesterol, Dietary co-treated with Dietary Sucrose co-treated with Fructose co-treated with Glucose co-treated with Glyphosate] results in increased expression of GBP4 mRNA (PMID 37567420)
- [lard co-treated with Cholesterol, Dietary co-treated with Dietary Sucrose co-treated with Fructose co-treated with Glucose co-treated with Glyphosate] results in increased expression of GBP7 mRNA (PMID 37567420)
- [lard co-treated with Cholesterol, Dietary co-treated with Dietary Sucrose co-treated with Fructose co-treated with Glucose co-treated with Glyphosate] results in increased expression of GBP8 mRNA (PMID 37567420)
- [Dietary Fats co-treated with Dietary Sucrose] results in decreased expression of GC protein (PMID 39910959)
- [lard co-treated with Cholesterol, Dietary co-treated with Dietary Sucrose co-treated with Fructose co-treated with Glucose] results in increased expression of GC mRNA (PMID 37567420)
- [Dietary Fats co-treated with Dietary Sucrose] results in increased expression of GCK mRNA (PMID 21462320)
- [lard co-treated with Cholesterol, Dietary co-treated with Dietary Sucrose co-treated with Fructose co-treated with Glucose co-treated with Herbicides] results in increased expression of GCK mRNA (PMID 37567420)
- [lard co-treated with Cholesterol, Dietary co-treated with Dietary Sucrose co-treated with Fructose co-treated with Glucose co-treated with 2,4-Dichlorophenoxyacetic Acid] results in increased expression of GCSAM mRNA (PMID 37567420)
- [lard co-treated with Cholesterol, Dietary co-treated with Dietary Sucrose co-treated with Fructose co-treated with Glucose co-treated with Glyphosate] results in increased expression of GDAP1L1 mRNA (PMID 37567420)
- [Dietary Sucrose co-treated with Dietary Fats] results in increased expression of GDF15 mRNA (PMID 39084266)
- [lard co-treated with Cholesterol, Dietary co-treated with Dietary Sucrose co-treated with Fructose co-treated with Glucose] results in decreased expression of GDF7 mRNA (PMID 37567420)
- [Dietary Fats co-treated with Dietary Sucrose] results in increased expression of GDI1 protein (PMID 39910959)
- [lard co-treated with Cholesterol, Dietary co-treated with Dietary Sucrose co-treated with Fructose co-treated with Glucose] results in decreased expression of GHRHR mRNA (PMID 37567420)
- [lard co-treated with Cholesterol, Dietary co-treated with Dietary Sucrose co-treated with Fructose co-treated with Glucose co-treated with Glyphosate] results in increased expression of GIMAP3 mRNA (PMID 37567420)
- [lard co-treated with Cholesterol, Dietary co-treated with Dietary Sucrose co-treated with Fructose co-treated with Glucose co-treated with 2,4-Dichlorophenoxyacetic Acid] results in decreased expression of GLI2 mRNA (PMID 37567420)
- [lard co-treated with Cholesterol, Dietary co-treated with Dietary Sucrose co-treated with Fructose co-treated with Glucose co-treated with Glyphosate] results in increased expression of GLIPR1 mRNA (PMID 37567420)
- [lard co-treated with Cholesterol, Dietary co-treated with Dietary Sucrose co-treated with Fructose co-treated with Glucose co-treated with Glyphosate] results in decreased expression of GLT8D2 mRNA (PMID 37567420)
- [lard co-treated with Cholesterol, Dietary co-treated with Dietary Sucrose co-treated with Fructose co-treated with Glucose co-treated with 2,4-Dichlorophenoxyacetic Acid] results in increased expression of GNA15 mRNA (PMID 37567420)
- [lard co-treated with Cholesterol, Dietary co-treated with Dietary Sucrose co-treated with Fructose co-treated with Glucose] results in decreased expression of GNAT2 mRNA (PMID 37567420)
- [Dietary Fats co-treated with Dietary Sucrose] results in increased expression of GNPDA1 protein (PMID 39910959)
- [lard co-treated with Cholesterol, Dietary co-treated with Dietary Sucrose co-treated with Fructose co-treated with Glucose co-treated with 2,4-Dichlorophenoxyacetic Acid] results in decreased expression of GOLT1A mRNA (PMID 37567420)
- [Dietary Fats co-treated with Dietary Sucrose] results in increased expression of GOT2 mRNA (PMID 30722647)
- [Dietary Sucrose co-treated with Dietary Fats co-treated with bisphenol A co-treated with Diethylhexyl Phthalate co-treated with Tetrachlorodibenzodioxin co-treated with 2,4,5,2',4',5'-hexachlorobiphenyl] results in increased expression of GOT2 mRNA (PMID 30722647)
- [lard co-treated with Cholesterol, Dietary co-treated with Dietary Sucrose co-treated with Fructose co-treated with Glucose co-treated with 2,4-Dichlorophenoxyacetic Acid] results in decreased expression of GP5 mRNA (PMID 37567420)
- [lard co-treated with Cholesterol, Dietary co-treated with Dietary Sucrose co-treated with Fructose co-treated with Glucose co-treated with 2,4-Dichlorophenoxyacetic Acid] results in increased expression of GP6 mRNA (PMID 37567420)
- [lard co-treated with Cholesterol, Dietary co-treated with Dietary Sucrose co-treated with Fructose co-treated with Glucose] results in decreased expression of GP9 mRNA (PMID 37567420)
- [Dietary Fats co-treated with Dietary Sucrose] results in increased expression of GPAT4 mRNA (PMID 28433925)
- [lard co-treated with Cholesterol, Dietary co-treated with Dietary Sucrose co-treated with Fructose co-treated with Glucose co-treated with Herbicides] results in decreased expression of GPC5 mRNA (PMID 37567420)
- [Dietary Fats co-treated with Dietary Sucrose] affects the expression of GPER1 mRNA (PMID 30722647)
- [Dietary Sucrose co-treated with Dietary Fats co-treated with bisphenol A co-treated with Diethylhexyl Phthalate co-treated with Tetrachlorodibenzodioxin co-treated with 2,4,5,2',4',5'-hexachlorobiphenyl] affects the expression of GPER1 mRNA (PMID 30722647)
- [Dietary Sucrose co-treated with Dietary Fats] results in increased expression of GPER1 mRNA (PMID 32784060)
- [Tetrachlorodibenzodioxin co-treated with 2,4,5,2',4',5'-hexachlorobiphenyl co-treated with Diethylhexyl Phthalate co-treated with bisphenol A co-treated with Dietary Sucrose co-treated with Dietary Fats] results in increased expression of GPER1 mRNA (PMID 32784060)
- [lard co-treated with Cholesterol, Dietary co-treated with Dietary Sucrose co-treated with Fructose co-treated with Glucose co-treated with Herbicides] results in decreased expression of GPHA2 mRNA (PMID 37567420)
- [Dietary Fats co-treated with Dietary Sucrose] results in increased expression of GPI protein (PMID 39910959)
- [lard co-treated with Cholesterol, Dietary co-treated with Dietary Sucrose co-treated with Fructose co-treated with Glucose] results in increased expression of GPNMB mRNA (PMID 37567420)
- [lard co-treated with Cholesterol, Dietary co-treated with Dietary Sucrose co-treated with Fructose co-treated with Glucose co-treated with 2,4-Dichlorophenoxyacetic Acid] results in decreased expression of GPR151 mRNA (PMID 37567420)
- [lard co-treated with Cholesterol, Dietary co-treated with Dietary Sucrose co-treated with Fructose co-treated with Glucose co-treated with 2,4-Dichlorophenoxyacetic Acid] results in increased expression of GPR171 mRNA (PMID 37567420)
- [lard co-treated with Cholesterol, Dietary co-treated with Dietary Sucrose co-treated with Fructose co-treated with Glucose] results in decreased expression of GPR85 mRNA (PMID 37567420)
- [lard co-treated with Cholesterol, Dietary co-treated with Dietary Sucrose co-treated with Fructose co-treated with Glucose] results in decreased expression of GPR87 mRNA (PMID 37567420)
- [lard co-treated with Cholesterol, Dietary co-treated with Dietary Sucrose co-treated with Fructose co-treated with Glucose co-treated with Glyphosate] results in decreased expression of GPRIN1 mRNA (PMID 37567420)
- [Dietary Fats co-treated with Cholesterol, Dietary co-treated with Dietary Sucrose co-treated with Fructose co-treated with Ethanol] results in increased expression of GPT protein (PMID 37271273)
- [Dietary Fats co-treated with Cholesterol, Dietary co-treated with Dietary Sucrose co-treated with Fructose] results in increased expression of GPT protein (PMID 37271273)
- [Dietary Sucrose co-treated with Dietary Fats] results in increased activity of GPT protein (PMID 39084266)
- [Dietary Fats co-treated with Dietary Sucrose] results in decreased expression of GPX1 mRNA (PMID 21462320)
- [Dietary Fats co-treated with Dietary Sucrose] results in increased expression of GPX1 mRNA (PMID 26042203)
- GPX4 gene mutant form promotes the reaction [[Dietary Fats co-treated with Dietary Sucrose] results in increased expression of GPX1 mRNA] (PMID 26042203)
- Quercetin inhibits the reaction [[Dietary Fats co-treated with Dietary Sucrose] results in decreased expression of GPX1 mRNA] (PMID 21462320)
- [Dietary Fats co-treated with Dietary Sucrose] results in increased expression of GPX4 mRNA (PMID 26042203)
- [Dietary Fats co-treated with Dietary Sucrose] results in increased expression of GPX4 protein (PMID 26042203)
- GPX4 gene mutant form promotes the reaction [[Dietary Fats co-treated with Dietary Sucrose] results in increased expression of NPPB protein] (PMID 26042203)
- GPX4 gene mutant form results in increased susceptibility to [Dietary Fats co-treated with Dietary Sucrose] (PMID 26042203)
- [GPX4 gene mutant form results in increased susceptibility to [Dietary Fats co-treated with Dietary Sucrose]] which results in increased expression of GSR mRNA (PMID 26042203)
- [GPX4 gene mutant form results in increased susceptibility to [Dietary Fats co-treated with Dietary Sucrose]] which results in increased expression of HMOX1 mRNA (PMID 26042203)
- [GPX4 gene mutant form results in increased susceptibility to [Dietary Fats co-treated with Dietary Sucrose]] which results in increased expression of IL6 mRNA (PMID 26042203)
- [GPX4 gene mutant form results in increased susceptibility to [Dietary Fats co-treated with Dietary Sucrose]] which results in increased expression of MYH7 mRNA (PMID 26042203)
- [GPX4 gene mutant form results in increased susceptibility to [Dietary Fats co-treated with Dietary Sucrose]] which results in increased expression of NOS2 mRNA (PMID 26042203)
- [GPX4 gene mutant form results in increased susceptibility to [Dietary Fats co-treated with Dietary Sucrose]] which results in increased expression of NQO1 mRNA (PMID 26042203)
- [GPX4 gene mutant form results in increased susceptibility to [Dietary Fats co-treated with Dietary Sucrose]] which results in increased expression of TXNRD2 mRNA (PMID 26042203)
- [lard co-treated with Cholesterol, Dietary co-treated with Dietary Sucrose co-treated with Fructose co-treated with Glucose co-treated with Glyphosate] results in increased expression of GRAP2 mRNA (PMID 37567420)
- [Dietary Fats co-treated with Dietary Sucrose] results in decreased expression of GRB14 mRNA (PMID 28433925)
- [lard co-treated with Cholesterol, Dietary co-treated with Dietary Sucrose co-treated with Fructose co-treated with Glucose] results in increased expression of GREM1 mRNA (PMID 37567420)
- [lard co-treated with Cholesterol, Dietary co-treated with Dietary Sucrose co-treated with Fructose co-treated with Glucose co-treated with Glyphosate] results in decreased expression of GREM2 mRNA (PMID 37567420)
- [Dietary Fats co-treated with Dietary Sucrose] results in decreased expression of GRIPAP1 protein (PMID 39910959)
- [lard co-treated with Cholesterol, Dietary co-treated with Dietary Sucrose co-treated with Fructose co-treated with Glucose co-treated with 2,4-Dichlorophenoxyacetic Acid] results in decreased expression of GSSOS1 mRNA (PMID 37567420)
- [lard co-treated with Cholesterol, Dietary co-treated with Dietary Sucrose co-treated with Fructose co-treated with Glucose] results in decreased expression of GSSOS2 mRNA (PMID 37567420)
- [Dietary Fats co-treated with Dietary Sucrose] results in increased expression of GSTK1 mRNA (PMID 28433925)
- [Dietary Fats co-treated with Dietary Sucrose] results in decreased expression of GSTM1 mRNA (PMID 28433925)
- [Dietary Fats co-treated with Dietary Sucrose] results in increased expression of GSTM1 protein (PMID 39910959)
- [Dietary Fats co-treated with Dietary Sucrose] results in decreased expression of GSTM2 mRNA (PMID 28433925)
- [Dietary Fats co-treated with Dietary Sucrose] results in decreased expression of GSTM3 mRNA (PMID 28433925)
- [Dietary Fats co-treated with Dietary Sucrose] results in decreased expression of GSTM4 mRNA (PMID 28433925)
- [Dietary Fats co-treated with Dietary Sucrose] results in decreased expression of GSTM6 mRNA (PMID 28433925)
- [Dietary Fats co-treated with Dietary Sucrose] results in decreased expression of GSTM7 mRNA (PMID 28433925)
- [Dietary Fats co-treated with Dietary Sucrose co-treated with 9,10-Dimethyl-1,2-benzanthracene] results in increased expression of GSTP1 protein (PMID 39910959)
- [Dietary Fats co-treated with Dietary Sucrose] results in decreased expression of GSTP1 mRNA (PMID 28433925)
- [Dietary Fats co-treated with Dietary Sucrose] results in increased expression of GSTP1 protein (PMID 39910959)
- [Dietary Fats co-treated with Dietary Sucrose] results in decreased expression of GSTP2 mRNA (PMID 28433925)
- [lard co-treated with Cholesterol, Dietary co-treated with Dietary Sucrose co-treated with Fructose co-treated with Glucose co-treated with 2,4-Dichlorophenoxyacetic Acid] results in decreased expression of GUCY2E mRNA (PMID 37567420)
- [lard co-treated with Cholesterol, Dietary co-treated with Dietary Sucrose co-treated with Fructose co-treated with Glucose co-treated with Glyphosate] results in increased expression of GVIN1 mRNA (PMID 37567420)
- [lard co-treated with Cholesterol, Dietary co-treated with Dietary Sucrose co-treated with Fructose co-treated with Glucose co-treated with Glyphosate] results in increased expression of GZMB mRNA (PMID 37567420)
- [lard co-treated with Cholesterol, Dietary co-treated with Dietary Sucrose co-treated with Fructose co-treated with Glucose co-treated with Glyphosate] results in increased expression of H2-AB1 mRNA (PMID 37567420)
- [Dietary Fats co-treated with Cholesterol, Dietary co-treated with Dietary Sucrose co-treated with Fructose co-treated with Ethanol] results in increased expression of H2AX mRNA (PMID 37271273)
- [Dietary Fats co-treated with Cholesterol, Dietary co-treated with Dietary Sucrose co-treated with Fructose] results in increased expression of H2AX mRNA (PMID 37271273)
- [lard co-treated with Cholesterol, Dietary co-treated with Dietary Sucrose co-treated with Fructose co-treated with Glucose co-treated with Glyphosate] results in increased expression of H2-DMA mRNA (PMID 37567420)
- [lard co-treated with Cholesterol, Dietary co-treated with Dietary Sucrose co-treated with Fructose co-treated with Glucose co-treated with Glyphosate] results in increased expression of H2-DMB1 mRNA (PMID 37567420)
- [lard co-treated with Cholesterol, Dietary co-treated with Dietary Sucrose co-treated with Fructose co-treated with Glucose co-treated with Glyphosate] results in increased expression of H2-K1 mRNA (PMID 37567420)
- [lard co-treated with Cholesterol, Dietary co-treated with Dietary Sucrose co-treated with Fructose co-treated with Glucose co-treated with Glyphosate] results in increased expression of H2-M2 mRNA (PMID 37567420)
- [lard co-treated with Cholesterol, Dietary co-treated with Dietary Sucrose co-treated with Fructose co-treated with Glucose co-treated with Glyphosate] results in increased expression of H2-M3 mRNA (PMID 37567420)
- [lard co-treated with Cholesterol, Dietary co-treated with Dietary Sucrose co-treated with Fructose co-treated with Glucose co-treated with Glyphosate] results in increased expression of H2-Q5 mRNA (PMID 37567420)
- [lard co-treated with Cholesterol, Dietary co-treated with Dietary Sucrose co-treated with Fructose co-treated with Glucose co-treated with Glyphosate] results in increased expression of H2-Q7 mRNA (PMID 37567420)
- [lard co-treated with Cholesterol, Dietary co-treated with Dietary Sucrose co-treated with Fructose co-treated with Glucose co-treated with Glyphosate] results in increased expression of H2-T10 mRNA (PMID 37567420)
- [Dietary Fats co-treated with Dietary Sucrose] results in increased expression of HADH mRNA (PMID 28433925)
- [Dietary Fats co-treated with Dietary Sucrose] results in increased expression of HADH protein (PMID 39910959)
- [Dietary Fats co-treated with Dietary Sucrose] results in decreased expression of HADHA protein (PMID 39910959)
- [lard co-treated with Cholesterol, Dietary co-treated with Dietary Sucrose co-treated with Fructose co-treated with Glucose] results in decreased expression of HALR1 mRNA (PMID 37567420)
- [lard co-treated with Cholesterol, Dietary co-treated with Dietary Sucrose co-treated with Fructose co-treated with Glucose co-treated with 2,4-Dichlorophenoxyacetic Acid] results in increased expression of HAMP mRNA (PMID 37567420)
- [Dietary Fats co-treated with Dietary Sucrose] results in increased expression of HAO2 mRNA (PMID 28433925)
- [lard co-treated with Cholesterol, Dietary co-treated with Dietary Sucrose co-treated with Fructose co-treated with Glucose co-treated with 2,4-Dichlorophenoxyacetic Acid] results in increased expression of HAPLN1 mRNA (PMID 37567420)
- [lard co-treated with Cholesterol, Dietary co-treated with Dietary Sucrose co-treated with Fructose co-treated with Glucose] results in increased expression of HAVCR1 mRNA (PMID 37567420)
- [lard co-treated with Cholesterol, Dietary co-treated with Dietary Sucrose co-treated with Fructose co-treated with Glucose co-treated with Herbicides] results in decreased expression of HC mRNA (PMID 37567420)
- [lard co-treated with Cholesterol, Dietary co-treated with Dietary Sucrose co-treated with Fructose co-treated with Glucose] results in increased expression of HC mRNA (PMID 37567420)
- [lard co-treated with Cholesterol, Dietary co-treated with Dietary Sucrose co-treated with Fructose co-treated with Glucose] results in increased expression of HCAR2 mRNA (PMID 37567420)
- [lard co-treated with Cholesterol, Dietary co-treated with Dietary Sucrose co-treated with Fructose co-treated with Glucose co-treated with 2,4-Dichlorophenoxyacetic Acid] results in decreased expression of HCRT mRNA (PMID 37567420)
- [lard co-treated with Cholesterol, Dietary co-treated with Dietary Sucrose co-treated with Fructose co-treated with Glucose] results in decreased expression of HDC mRNA (PMID 37567420)
- [Dietary Fats co-treated with Dietary Sucrose] results in decreased expression of HDGFL2 protein (PMID 39910959)
- [lard co-treated with Cholesterol, Dietary co-treated with Dietary Sucrose co-treated with Fructose co-treated with Glucose] results in increased expression of HECTD2OS mRNA (PMID 37567420)
- [lard co-treated with Cholesterol, Dietary co-treated with Dietary Sucrose co-treated with Fructose co-treated with Glucose co-treated with 2,4-Dichlorophenoxyacetic Acid] results in increased expression of HHIPL1 mRNA (PMID 37567420)
- [Dietary Fats co-treated with Dietary Sucrose] results in decreased expression of HIBADH protein (PMID 39910959)
- [lard co-treated with Cholesterol, Dietary co-treated with Dietary Sucrose co-treated with Fructose co-treated with Glucose co-treated with Herbicides] results in decreased expression of HIPK4 mRNA (PMID 37567420)
- [Dietary Fats co-treated with Dietary Sucrose] results in increased expression of HIST1H2AF protein (PMID 39910959)
- [lard co-treated with Cholesterol, Dietary co-treated with Dietary Sucrose co-treated with Fructose co-treated with Glucose co-treated with Glyphosate] results in increased expression of HK3 mRNA (PMID 37567420)
- [Dietary Fats co-treated with Dietary Sucrose] results in decreased expression of HMGB2 protein (PMID 39910959)
- Anticholesteremic Agents inhibits the reaction [[Dietary Fats co-treated with Dietary Sucrose] results in decreased expression of HMGCR mRNA] (PMID 28275691)
- [Dietary Fats co-treated with Dietary Sucrose] results in decreased expression of HMGCR mRNA (PMID 28275691, 28433925, 30722647)
- [Dietary Sucrose co-treated with Dietary Fats co-treated with bisphenol A co-treated with Diethylhexyl Phthalate co-treated with Tetrachlorodibenzodioxin co-treated with 2,4,5,2',4',5'-hexachlorobiphenyl] results in decreased expression of HMGCR mRNA (PMID 30722647)
- [Dietary Fats co-treated with Dietary Sucrose] results in decreased expression of HMGCS1 mRNA (PMID 28433925)
- [lard co-treated with Cholesterol, Dietary co-treated with Dietary Sucrose co-treated with Fructose co-treated with Glucose co-treated with Glyphosate] results in increased expression of HMMR mRNA (PMID 37567420)
- [lard co-treated with Cholesterol, Dietary co-treated with Dietary Sucrose co-treated with Fructose co-treated with Glucose co-treated with 2,4-Dichlorophenoxyacetic Acid] results in increased expression of HMOX1 mRNA (PMID 37567420)
- [Dietary Fats co-treated with Dietary Sucrose] results in increased expression of HNRNPA0 protein (PMID 39910959)
- [Dietary Fats co-treated with Dietary Sucrose] results in increased expression of HNRNPA1 protein (PMID 39910959)
- [Dietary Fats co-treated with Dietary Sucrose] results in increased expression of HNRNPA3 protein (PMID 39910959)
- [Dietary Fats co-treated with Dietary Sucrose co-treated with 9,10-Dimethyl-1,2-benzanthracene] results in increased expression of HNRNPC protein (PMID 39910959)
- [Dietary Fats co-treated with Dietary Sucrose co-treated with 9,10-Dimethyl-1,2-benzanthracene] results in increased expression of HNRNPD protein (PMID 39910959)
- [Dietary Fats co-treated with Dietary Sucrose co-treated with 9,10-Dimethyl-1,2-benzanthracene] results in increased expression of HNRNPF protein (PMID 39910959)
- [Dietary Fats co-treated with Dietary Sucrose] results in increased expression of HNRNPF protein (PMID 39910959)
- [Dietary Fats co-treated with Dietary Sucrose] results in increased expression of HNRNPR protein (PMID 39910959)
- [Dietary Fats co-treated with Dietary Sucrose] results in increased expression of HNRNPU protein (PMID 39910959)
- [lard co-treated with Cholesterol, Dietary co-treated with Dietary Sucrose co-treated with Fructose co-treated with Glucose co-treated with Herbicides] results in decreased expression of HOXA2 mRNA (PMID 37567420)
- [lard co-treated with Cholesterol, Dietary co-treated with Dietary Sucrose co-treated with Fructose co-treated with Glucose] results in increased expression of HP mRNA (PMID 37567420)
- [Dietary Fats co-treated with Dietary Sucrose] results in decreased expression of HPRT1 protein (PMID 39910959)
- [Dietary Fats co-treated with Dietary Sucrose] results in decreased expression of HPX protein (PMID 39910959)
- [lard co-treated with Cholesterol, Dietary co-treated with Dietary Sucrose co-treated with Fructose co-treated with Glucose] results in decreased expression of HRG mRNA (PMID 37567420)
- [lard co-treated with Cholesterol, Dietary co-treated with Dietary Sucrose co-treated with Fructose co-treated with Glucose] results in decreased expression of HS6ST2 mRNA (PMID 37567420)
